Reaction: GMP + Coenzyme B12 <-> Adenosine-GDP-cobinamide + alpha-Ribazole (SABIO-RK)

Pseudomonas denitrificans: adenosylcobinamide-GDP ribazoletransferase (EC 2.7.8.26), cobV (P29936). Source: Genetic analysis, nucleotide sequence, and products of two Pseudomonas denitrificans cob genes encoding nicotinate-nucleotide: dimethylbenzimidazole phosphoribosyltransferase and cobalamin (5'-phosphate) synthase (PMID 1917841).
  - Adenosine-GDP-cobinamide + alpha-Ribazole => Coenzyme B12 + GMP; rate law Michaelis-Menten; pH 9, 30 °C; concentration(Adenosine-GDP-cobinamide) 2e-05 M, Km(alpha-Ribazole) 7.8e-06 M